Type: protein
Organism: Homo sapiens

Targets:
[this protein] down-regulates the activity of BMAL1/NPAS2 (complex) by binding. PMID 20817722
[this protein] down-regulates the activity of CLOCK/BMAL1 (complex) by binding. PMID 20817722

Regulator: CRY2
Identifier: Q49AN0
Protein name: Cryptochrome-2